D-tagatose-1,6-bisphosphate aldolase subunit kbaY (kbaY, b3137, UniProt P0AB74); also called TBPA, TagBP aldolase, D-tagatose-bisphosphate aldolase class II, Ketose 1,6-bisphosphate aldolase class II, Tagatose-bisphosphate aldolase

Organism: Escherichia coli K-12 MG1655
EC: 4.1.2.40
General function: Involved in catalytic activity
Specific function: Catalytic subunit of the tagatose-1,6-bisphosphate aldolase kbaYZ, which catalyzes the reversible aldol condensation of dihydroxyacetone phosphate (DHAP or glycerone-phosphate) with glyceraldehyde 3-phosphate (G3P) to produce tagatose 1,6- bisphosphate (TBP). Requires kbaZ subunit for full activity and stability

Reactions:
D-tagatofuranose 1,6-bisphosphate => Dihydroxyacetone phosphate + D-Glyceraldehyde 3-phosphate

Metabolites:
D-Glyceraldehyde 3-phosphate; D-Tagatose 1,6-bisphosphate; Dihydroxyacetone phosphate

Gene Ontology:
Function: aldehyde-lyase activity; binding; carbon-carbon lyase activity; catalytic activity; cation binding; fructose-bisphosphate aldolase activity; ion binding; lyase activity; metal ion binding; transition metal ion binding; zinc ion binding
Process: alcohol metabolic process; carbohydrate metabolic process; disaccharide metabolic process; glucose catabolic process; glucose metabolic process; glycolysis; hexose metabolic process; lactose catabolic process; lactose catabolic process via tagatose-6-phosphate; lactose metabolic process; metabolic process; monosaccharide metabolic process; oligosaccharide metabolic process; primary metabolic process; small molecule metabolic process

References:
PMID 9278503, PMID 11976750, PMID 11940603, PMID 16738553, PMID 8932697, PMID 10712619